MNXR154391: R 3 Hydroxyacid Acyl CoA Synthetase C40

Reaction: (R)-3-hydroxybutanoate (MNXM1104965) + ATP (MNXM3) + CoA (MNXM727276) = diphosphate (MNXM11) + (3R)-3-hydroxybutanoyl-CoA (MNXM1364140) + AMP (MNXM728294)
Mass and charge balanced.
Compounds:
- (R)-3-hydroxybutanoate (MNXM1104965; chebi:10983), C4H7O3, charge -1, SMILES C[C@@H](O)CC(=O)[O-]
- ATP (MNXM3; chebi:30616), C10H12N5O13P3, charge -4, SMILES NC1=NC=NC2=C1N=CN2[C@@H]1O[C@H](COP(=O)([O-])OP(=O)([O-])OP(=O)([O-])[O-])[C@@H](O)[C@H]1O
- CoA (MNXM727276; chebi:57287), C21H32N7O16P3S, charge -4, SMILES CC(C)(COP(=O)([O-])OP(=O)([O-])OC[C@H]1O[C@@H](N2C=NC3=C2N=CN=C3N)[C@H](O)[C@@H]1OP(=O)([O-])[O-])[C@@H](O)C(=O)NCCC(=O)NCCS
- diphosphate (MNXM11; chebi:33019), HO7P2, charge -3, SMILES [H]OP(=O)([O-])OP(=O)([O-])[O-]
- (3R)-3-hydroxybutanoyl-CoA (MNXM1364140; chebi:57315), C25H38N7O18P3S, charge -4, SMILES C[C@@H](O)CC(=O)SCCNC(=O)CCNC(=O)[C@H](O)C(C)(C)COP(=O)([O-])OP(=O)([O-])OC[C@H]1O[C@@H](N2C=NC3=C2N=CN=C3N)[C@H](O)[C@@H]1OP(=O)([O-])[O-]
- AMP (MNXM728294; chebi:456215), C10H12N5O7P, charge -2, SMILES NC1=NC=NC2=C1N=CN2[C@@H]1O[C@H](COP(=O)([O-])[O-])[C@@H](O)[C@H]1O

The same reaction in each source database:
- BiGG ACSPHAC40 (R 3 Hydroxyacid Acyl CoA Synthetase C40): AMP C10H12N5O7P + Diphosphate + (R)-3-Hydroxybutyryl-CoA = ATP C10H12N5O13P3 + Coenzyme A + (R)-3-Hydroxybutanoate
